Organism: Escherichia coli K-12

Components:
- chpS (Antitoxin ChpS, UniProt P08365)
- chpB (Endoribonuclease toxin ChpB, UniProt P33647)

Evidence: biological system reconstruction evidence based on inference from background scientific knowledge used in manual assertion (ECO:0005547)
References: PMID 26991085, PMID 28420090, PMID 27409636

Complex: ChpBS toxin-antitoxin complex
Complex Portal accession: CPX-4063
Also called: ChpBIK antitoxin-toxin complex; ChpBK-ChpBI complex

Type II toxin-antitoxin (TA) system formed by the toxin (chpB), and the antitoxin (chpS). TA systems act as effectors of dormancy and persistence, with the toxin causing growth arrest by interfering with a vital cellular process, such as transcription, translation or DNA replication, and the cognate antitoxin neutralizing the toxin activity during normal growth conditions. chpB acts as an endoribonuclease able to cleave RNA in the absence of ribosomes, thus inhibiting protein synthesis. Under conditions of stress the antitoxins are selectively degraded by cellular proteases such as Lon (P0A9M0) and ClpXP (CPX-3176), leaving the toxins to exert their effects which result in growth arrest and cell dormancy. Both the antitoxin and, in most cases, the TA complex bind the TA promoter to repress transcription, with TA complexes repressing transcription more efficiently than the antitoxins alone by increasing the co-operativity of antitoxin binding to operators.

Gene Ontology: regulation of transcription, DNA-templated (GO:0006355); cis-regulatory region sequence-specific DNA binding (GO:0000987); sequence-specific DNA binding (GO:0043565); single-species biofilm formation (GO:0044010); regulation of growth (GO:0040008); toxin-antitoxin complex (GO:0110001)